genericMammalian (GINsim logical model, repository PlantSimLab/ADAM)


Species
- Rb: levels 0-1. Rb is a key tumour suppressor, which is found mutated in a large variety of cancers.  Rb is inactivated by phosphorylation, and CycD is involved in the first step of this process (reviewed in Tamrakar et al, 2000).  However, in this simplified Boolean model, we consider that Rb inactivation by CycD is total. Rb is expressed in the absence of the cyclins, which inhibit it by phosphorylation (Novak and Tyson, 2004; Taya, 1997). Rb can be expressed in the presence of CycE or CycA if their  inhibitory activity is blocked by p27 (Coqueret, 2003). Rb forms a complex with members of the E2F family of
- E2F: levels 0-1. E2F  factors form dimeric transcription factors,with members of the DP family. The E2F family is usually divided into activators E2Fs (E2F1, E2F2, E2F3a) and repressors E2Fs (E2F3b, E2F4, E2F5), plus the recently discovered E2F6, E2F7 and E2F8, whose structure, regulation and mode of action are slightly different from those of the regular E2Fs (Dimova and Dyson, 2005).  In our present model, E2F represents the activator members (together with their DP partners), the other E2Fs being implicit. E2F is active in the absence of Rb, that blocks E2F self-transcriptional activation (Helin, 1998), and
- Cdc20: levels 0-1. Cdc20 is one of the activator of the APC, which is an important E3 ubiquitin ligase that is activated in a cyclic fashion (reviewed in Harper et al, 2002) .  Cdc20 is responsible for the metaphase-to-anaphase transition: it activates separase through the destruction of its inhibitor securin; this activation elicits the cleavage of the cohesin complexes that maintain the cohesion between the sister chromatids, thus leading to their separation. Cdc20 also participates in degrading CycA, and indirectly activates Cdh1. CycB indirectly activates Cdc20 (Harper et al, 2002).
- p27: levels 0-1. p27 is a cdk inhibitor that sequesters cdk2/Cyclin E (CycE) and cdk2/Cyclin A (CycA) -which is represented here by arrows towards CycE and CycA's targets that inhibit the Cyclins activity-, preventing them from phosphorylating their targets (reviewed in Coqueret, 2003). p27 is inactivated by the cyclins.
- CycB: levels 0-1. Stands for Cdk2/Cyclin B. During M phase, Cyclin B activates Cdc20, sowing the seeds of its own destruction, since CycB is a target of Cdc20.  CycB is active in the absence of both Cdc20 and Cdh1, which target CycB for destruction (Harper et al, 2002).
- Cdh1: levels 0-1. Cdh1 is one of the activator of the APC, which is an important E3 ubiquitin ligase that is activated in a cyclic fashion (reviewed in Harper et al, 2002) .  Around the G2-to-M-phase transition, CycA inactivates Cdh1, which switches the APC OFF, allowing Cyclin B to appear.  Cdh1 completes CycA and CycB inactivation, and inactivates Cdc20.  In absence of its inhibitors, E2F can be reactivated and a new cycle begins. The activity of Cdh1 requires the absence of CycB and CycA, which inhibit it by phosphorylation (Harper et al, 2002). Cdc20 further activates Cdh1 (Novak and Tyson, 2004). Cdh1 can
- CycE: levels 0-1. CycE stands here for the whole cdk2-Cyclin E complex. At the G1/S transition, E2F activates the transcription of Cyclin E. CycE activity requires the presence of E2f and the absence of Rb (Helin, 1998).
- CycD: levels 0-1. CycD stands here for the whole cdk4/6-Cyclin D complex. The positive signals or growth factors elicit the activation of Cyclin D in the cell. Here, Cyc D is considered as  a constant input, maintained through the positive loop. In our model, CycD is necessary for the inactivation of the retinoblastoma protein Rb, and for the sequestration of p27/Kip1.
- CycA: levels 0-1. CycA stands here for the whole cdk2-Cyclin A complex. Cyclin A is a target of E2F, which is activated slightly after Cyclin E, when Rb is more completely inactivated (Zhang et al, 2000).  The action of CycA contributes to maintain Rb and p27 inhibition, inactivates E2F and CycE and most importantly, inactivates the Anaphase Promoting Complex (APC). The transcription of CycA is activated by E2F in the absence of Rb, which blocks this activation (Helin, 1998), in the absence of Cdc20, as well as of the pair formed by Cdh1 and UbcH10,  which both lead to the degradation of CycA (Harper et al, 200
- UbdH10: symbol UbcH10; levels 0-1. The E2 ubiquitin conjugating enzyme UbcH10 is necessary for Cdh1 dependent degradation of Cyclin A, but not of the other APC substrate (Rape & Kirshner, 2004) . Once all of its substrates have been degraded, UbcH10 can ubiquitinate itself, preventing the APC from degrading Cyclin A, which can thus reappear. These findings make the activation of Cyclin A in S phase coherent with the observation that Cdh1 is still active at this point of the cycle (Huang et al, 2001). UbcH10 is active in the absence of Cdh1.  UbcH10 activity can be maintained in the presence of Cdh1 when at least one of its othe

Logical rules
- Rb: level 1 if active inputs are exactly {}; level 1 if active inputs are exactly {p27}; level 1 if active inputs are exactly {p27, CycE}; level 1 if active inputs are exactly {p27, CycA}; level 1 if active inputs are exactly {p27, CycA, CycE}; otherwise 0
   inputs: p27 (activates), CycB (inhibits), CycE (inhibits), CycD (inhibits), CycA (inhibits)
   PMID 10702384, PMID 15363676, PMID 9020586, PMID 12559756
- E2F: level 1 if active inputs are exactly {}; level 1 if active inputs are exactly {p27}; level 1 if active inputs are exactly {p27, CycA}; otherwise 0
   inputs: Rb (inhibits), p27 (activates), CycB (inhibits), CycA (inhibits)
   PMID 15838517, PMID 15363676, PMID 9020586
- Cdc20: level 1 if active inputs are exactly {CycB}; level 1 if active inputs are exactly {Cdh1, CycB}; otherwise 0
   inputs: CycB (activates), Cdh1 (inhibits)
   PMID 12208841
- p27: level 1 if active inputs are exactly {}; level 1 if active inputs are exactly {p27}; level 1 if active inputs are exactly {p27, CycE}; level 1 if active inputs are exactly {p27, CycA}; otherwise 0
   inputs: p27 (activates), CycB (inhibits), CycE (inhibits), CycD (inhibits), CycA (inhibits)
   PMID 12559756
- CycB: level 1 if active inputs are exactly {}; otherwise 0
   inputs: Cdc20 (inhibits), Cdh1 (inhibits)
   PMID 12208841
- Cdh1: level 1 if active inputs are exactly {Cdc20}; level 1 if active inputs are exactly {Cdc20, CycB}; level 1 if active inputs are exactly {CycA, Cdc20}; level 1 if active inputs are exactly {CycA, Cdc20, CycB}; level 1 if active inputs are exactly {p27, Cdc20}; level 1 if active inputs are exactly {p27, Cdc20, CycB}; level 1 if active inputs are exactly {p27, CycA, Cdc20}; level 1 if active inputs are exactly {p27, CycA, Cdc20, CycB}; level 1 if active inputs are exactly {}; level 1 if active inputs are exactly {p27}; level 1 if active inputs are exactly {p27, CycA}; otherwise 0
   inputs: Cdc20 (activates), p27 (activates), CycB (inhibits), CycA (inhibits)
   PMID 12208841, PMID 15363676
- CycE: level 1 if active inputs are exactly {E2F}; level 1 if active inputs are exactly {CycE, E2F}; level 1 if active inputs are exactly {CycA, E2F}; level 1 if active inputs are exactly {CycA, CycE, E2F}; level 1 if active inputs are exactly {p27, E2F}; level 1 if active inputs are exactly {p27, CycE, E2F}; level 1 if active inputs are exactly {p27, CycA, E2F}; level 1 if active inputs are exactly {p27, CycA, CycE, E2F}; otherwise 0
   inputs: Rb (inhibits), E2F (activates), p27 (activates), CycE (inhibits), CycA (inhibits)
   PMID 9529602
- CycD: level 1 if active inputs are exactly {CycD}; otherwise 0
   inputs: CycD (activates)
- CycA: level 1 if active inputs are exactly {E2F}; level 1 if active inputs are exactly {UbcH10, E2F}; level 1 if active inputs are exactly {Cdh1, E2F}; level 1 if active inputs are exactly {CycA, E2F}; level 1 if active inputs are exactly {CycA, UbcH10, E2F}; level 1 if active inputs are exactly {CycA, Cdh1, E2F}; level 1 if active inputs are exactly {CycA}; level 1 if active inputs are exactly {CycA, UbcH10}; level 1 if active inputs are exactly {CycA, Cdh1}; otherwise 0
   inputs: Rb (inhibits), E2F (activates), Cdc20 (inhibits), Cdh1 (inhibits), CycA (activates), UbdH10 (inhibits)
   PMID 9529602, PMID 10778858, PMID 12208841, PMID 15558010
- UbdH10: level 1 if active inputs are exactly {}; level 1 if active inputs are exactly {CycB}; level 1 if active inputs are exactly {UbcH10}; level 1 if active inputs are exactly {UbcH10, CycB}; level 1 if active inputs are exactly {Cdc20}; level 1 if active inputs are exactly {Cdc20, CycB}; level 1 if active inputs are exactly {Cdc20, UbcH10}; level 1 if active inputs are exactly {Cdc20, UbcH10, CycB}; level 1 if active inputs are exactly {CycA}; level 1 if active inputs are exactly {CycA, CycB}; level 1 if active inputs are exactly {CycA, UbcH10}; level 1 if active inputs are exactly {CycA, UbcH10, CycB}; level 1 if active inputs are exactly {CycA, Cdc20}; level 1 if active inputs are exactly {CycA, Cdc20, CycB}; level 1 if active inputs are exactly {CycA, Cdc20, UbcH10}; level 1 if active inputs are exactly {CycA, Cdc20, UbcH10, CycB}; level 1 if active inputs are exactly {Cdh1, UbcH10, CycB}; level 1 if active inputs are exactly {Cdc20, Cdh1, UbcH10}; level 1 if active inputs are exactly {Cdc20, Cdh1, UbcH10, CycB}; level 1 if active inputs are exactly {CycA, Cdh1, UbcH10}; level 1 if active inputs are exactly {CycA, Cdh1, UbcH10, CycB}; level 1 if active inputs are exactly {CycA, Cdc20, Cdh1, UbcH10}; level 1 if active inputs are exactly {CycA, Cdc20, Cdh1, UbcH10, CycB}; otherwise 0
   inputs: Cdc20 (activates), CycB (activates), Cdh1 (inhibits), CycA (activates), UbdH10 (activates)
   PMID 15558010, PMID 11448992